Ube2n: innate immunity interactions
Curated in InnateDB. Organism: Mus musculus.

- Complex of 10 interactors (physical association). anti bait coimmunoprecipitation, macrophage, bone marrow, PMID 19898473
- Complex of 6 interactors (physical association). coimmunoprecipitation, B cell, splenocyte, PMID 18635759
- Complex of 8 interactors (physical association). anti bait coimmunoprecipitation, macrophage, bone marrow, PMID 19898473
- Complex of 8 interactors (physical association). coimmunoprecipitation, B cell, splenocyte, PMID 18635759
- Complex of 9 interactors (physical association). coimmunoprecipitation, B cell, splenocyte, PMID 18635759
- Eed interacts with Ube2n (physical association). coimmunoprecipitation, stem cell, embryo, PMID 24457600; affinity chromatography technology, PMID 24457600
- Tnfaip3 interacts with Ube2n (physical association). anti tag coimmunoprecipitation, fibroblast, embryonic fibroblast cell line, PMID 20185725; affinity chromatography technology, PMID 20185725
- Ube2n interacts with Tax1bp1 (physical association). coimmunoprecipitation, fibroblast, embryonic fibroblast cell line, PMID 20185725; affinity chromatography technology, PMID 20185725
- Ube2n interacts with Traf2 (physical association). coimmunoprecipitation, fibroblast, embryonic fibroblast cell line, PMID 20185725; affinity chromatography technology, PMID 20185725; affinity chromatography technology, PMID 21765415
- Ube2n interacts with Traf6 (physical association). coimmunoprecipitation, fibroblast, embryonic fibroblast cell line, PMID 20185725; affinity chromatography technology, PMID 20185725; affinity chromatography technology, PMID 21765415
- Ubiquitination reaction involving Ripk2 and Ube2n (ubiquitination; Ripk2 as enzyme target, Ube2n as enzyme). rna interference, macrophage, ascites, PMID 17947236